MNXR183923: reaction in the MetaNetX namespace

Reaction: RNA-Ligase-L-histidine-guanylate + diphosphate = GTP + Protein-Histidines
Mass and charge balanced.
Compounds:
- RNA-Ligase-L-histidine-guanylate (MNXM1101158; seedM:cpd37152), C16H19N8O8P*2, charge 0, SMILES [*][NH2+][C@@H](CC1=CN(P(=O)([O-])OC[C@H]2O[C@@H](N3C=NC4=C3N=C(N)NC4=O)[C@H](O)[C@@H]2O)C=N1)C([*])=O
- diphosphate (MNXM11; chebi:33019), HO7P2, charge -3, SMILES [H]OP(=O)([O-])OP(=O)([O-])[O-]
- GTP (MNXM1103553; chebi:37565), C10H12N5O14P3, charge -4, SMILES NC1=NC2=C(N=CN2[C@@H]2O[C@H](COP(=O)([O-])OP(=O)([O-])OP(=O)([O-])[O-])[C@@H](O)[C@H]2O)C(=O)N1
- Protein-Histidines (MNXM680853; seedM:cpd27934), C6H8N3O*2, charge 1, SMILES [*][NH2+][C@@H](CC1=CNC=N1)C([*])=O

The same reaction in each source database:
- ModelSEED rxn41220: GTP + Protein-Histidines = PPi + H+ + RNA-Ligase-L-histidine-guanylate
